Cadherin 11, type 2, OB-cadherin (Osteoblast) (gene CDH11, UniProt A2VDQ6, BMDBP02708)

Organism: Bos taurus
Type: enzyme
General function: Involved in calcium ion binding
Specific function: Cadherins are calcium-dependent cell adhesion proteins.

Associated metabolites
Calcium